Automatic matches of the figure's words to Homo sapiens gene names (unchecked): FAS, ACY1, DES

Caption: Schematic diagram of the two major biosynthetic pathways leading to the formation of the eicosapentaenoic (EPA, C20:5ω3) and docosahexaenoic (DHA, C22:6ω3) in protists. EPA and DHA in microalgae typically result from de novo fatty acid synthesis followed by the desaturase/elongase pathways; an alternative pathway, in which double bonds result from incomplete elongation rather than desaturation, has been identified in a class of heterotrophic heterokonts known as thraustochytrids: the polyketide synthase (PKS) pathway. ACCase, acetyl-CoA carboxylase; ACP, acyl carrier protein; MAT, malonyl-CoA ACP transacylase; KS, β-ketoacyl-ACP synthase; KR, β-ketoacyl-ACP reductase; HD, β-hydroxyacyl-ACP dehydrase; ER, enoyl-ACP reductase; TE, acyl-ACP thioesterases; Des, desaturase; Elo, elongase. Figure modified from and .
Paper: Fatty Acids Derivatives From Eukaryotic Microalgae, Pathways and Potential Applications. Martina Blasio, et al. Front Microbiol. 2021;12:718933. PMC8511707, F1
Pathway figure: Fatty Acids Derivatives From Eukaryotic Microalgae, Pathways and Potential Applications
